Automatic matches of the figure's words to Homo sapiens gene names (unchecked): NLRP3, IRF3, TLR4, MYD88, IRAK4, TLR9, AHR, CYP1A1, GPBAR1

Caption: The receptor pathways in the liver. The activation of NLRs by PAMPs activates NLRP3 inflammasome, thus promoting caspase-1 cleavage as well as IL-1β secretion. TLR4 expressed on HSCs, Kupffer cells and hepatocytes enhances inflammatory chemokines and cytokines secretion by activating IRF3, MAPK and NF-kB. Moreover, LPS also stimulates TLR4 on macrophages to initiate RIP3 signaling pathway, thus mediating macrophage/monocyte activation, and promoting the secretion of IL-6. Furthermore, the activation of TLR9 in immune cells by bacterial DNA activates NF-kB/MAPK signaling axis, and with it the secretion of IL-12 and TNF-α. Ah R ligand, derived from translocated Enterococcus gallinarum, activates AhR-CYP1A1 signaling pathway, thus inducing the production of Th17 cells and TFH cells. The decrease of secondary bile acids attenuates GPBAR1-IL10 axis, and with it, the decrease of NKT10 cells and IL10. PAMPs, pathogen associated molecular patterns; NLRs, NOD-like receptors; NLRP3, NOD-like receptor protein 3; IL-1β, interleukin-1β; LPS, lipopolysaccharide; TLR4/9, Toll-like receptor 4/9; MyD88, myeloid differentiation factor 88; IRAK4, IL-1R–associated kinase 4; NF-kB, nuclear factor kappa B; MAPK, mitogen-activated protein kinase; TRAM, TRIF-related adapter molecule; TRIF, TIR domain-containing adaptor inducing IFN-β; RIP3, receptor-interacting protein kinase 3; TNF-α, tumor necrosis factor-α; Ah R, aryl hydrocarbon receptor; CYP1A1, cytochrome P450 family 1A1; GPBAR1, G-protein coupled bile acid receptor 1; NKT cells, natural killer T cells; TFH, follicular helper T; HSC, hepatic stellate cell.
Paper: The Gut Microbiota: A Novel Player in Autoimmune Hepatitis. Zilu Cheng, et al. Front Cell Infect Microbiol. 2022;12:947382. PMC9310656, F2
Pathway figure: Gut Microbiota: A Novel Player in Autoimmune Hepatitis
